# Ganglioside Fuc-GM1(NeuGc)(d18:0)

SwissLipids class SLM:000758487.
Synonyms: alpha-L-fucosyl-(1->2)-beta-D-galactosyl-(1->3)-N-acetyl-beta-D-galactosaminyl-(1->4)-[alpha-N- glycoloylneuraminosyl-(2->3)]-beta-D-galactosyl-(1->4)-beta-D-glucosyl-(1<->1')-ceramide(d18:0)(1-)
Parent class: alpha-L-fucosyl-(1->2)-beta-D-galactosyl-(1->3)-N-acetyl-beta-D-galactosaminyl-(1->4)-[alpha-N- glycoloylneuraminosyl-(2->3)]-beta-D-galactosyl-(1->4)-beta-D-glucosyl-(11')-ceramide(1-)
Formula: C62H107N3O36R
SMILES: O([C@@H]1[C@H](O[C@@H](OC[C@@H]([C@@H](CCCCCCCCCCCCCCC)O)NC(*)=O)[C@@H]([C@H]1O)O)CO)[C@H]2[C@@H]([C@H]([C@H]([C@H](O2)CO)O[C@H]3[C@@H]([C@H]([C@H]([C@H](O3)CO)O)O[C@H]4[C@@H]([C@H]([C@H]([C@H](O4)CO)O)O)O[C@@H]5O[C@H]([C@H]([C@H]([C@@H]5O)O)O)C)NC(C)=O)O[C@@]6(C[C@@H]([C@H]([C@@](O6)([C@@H]([C@@H](CO)O)O)[H])NC(CO)=O)O)C(=O)[O-])O
ChEBI: CHEBI:142222
Lipid structures in the class: 85